Curated chemical-gene interactions, Comparative Toxicogenomics Database
Organism: organism not stated

Interactions in context:
- the compound binds to and results in increased activity of ADRA2A protein (PMID 15220790)

Compound: Dexmedetomidine (MeSH D020927)
